Arginine and proline metabolism in Escherichia coli IAI1
Subsystem of iECIAI1_1343, a genome-scale metabolic model of Escherichia coli IAI1. It holds 41 reactions and 40 genes.
The model file names no subsystems; reactions are grouped by the subsystem or pathway that their identifiers have in BiGG, VMH, KEGG or MetaCyc, so a group may be only a fragment of its pathway.

1. Carbamoyl-phosphate synthase (glutamine-hydrolysing) (CBPS), EC 6.3.5.5
   2 ATP C10H12N5O13P3 + L-Glutamine + H2O + Bicarbonate => 2 ADP C10H12N5O10P2 + Carbamoyl phosphate + L-Glutamate + 2 H+ + Phosphate  (cytosol)
   Genes: carA and carB

2. Ornithine carbamoyltransferase (OCBT), EC 2.1.3.3
   Carbamoyl phosphate + Ornithine <=> L-Citrulline + H+ + Phosphate  (cytosol)
   Genes: argI

3. Argininosuccinate synthase (ARGSS), EC 6.3.4.5
   L-Aspartate + ATP C10H12N5O13P3 + L-Citrulline => AMP C10H12N5O7P + N(omega)-(L-Arginino)succinate + H+ + Diphosphate  (cytosol)
   Genes: argG

4. Argininosuccinate lyase (ARGSL), EC 4.3.2.1
   N(omega)-(L-Arginino)succinate <=> L-Arginine + Fumarate  (cytosol)
   Genes: argH

5. Arginine decarboxylase (ARGDC), EC 4.1.1.19
   L-Arginine + H+ => Agmatine + CO2  (cytosol)
   Genes: adiA

6. Agmatinase (AGMT), EC 3.5.3.11
   Agmatine + H2O => Putrescine + Urea CH4N2O  (cytosol)
   Genes: speB

7. Spermidine synthase (SPMS), EC 2.5.1.16
   S-Adenosylmethioninamine + Putrescine => 5-Methylthioadenosine + H+ + Spermidine  (cytosol)
   Genes: speE

8. Methylthioadenosine nucleosidase (MTAN), EC 3.2.2.9, 3.2.2.16
   5-Methylthioadenosine + H2O => 5-Methylthio-D-ribose + Adenine  (cytosol)
   Genes: pfs

9. Spermidine acetyltransferase (SPMDAT1), EC 2.3.1.57
   Acetyl-CoA + Spermidine => N1-Acetylspermidine + CoA + H+  (cytosol)
   Genes: speG

10. Glutathionylspermidine synthetase (GSPMDS), EC 6.3.1.8, 6.3.1.9
   ATP C10H12N5O13P3 + Reduced glutathione + Spermidine => ADP C10H12N5O10P2 + Glutathionylspermidine + H+ + Phosphate  (cytosol)
   Genes: gss

11. Glutathionylspermidine amidase (GSPMDA), EC 3.5.1.-, 3.5.1.78
   Glutathionylspermidine + H2O => Reduced glutathione + Spermidine  (cytosol)
   Genes: gss

12. Spermidine acetyltransferase (N8) (SPMDAT2), EC 2.6.1.29, 2.3.1.57
   Acetyl-CoA + Spermidine => CoA + H+ + N8-Acetylspermidine  (cytosol)
   Genes: speG

13. Putrescine Transaminase (PTRCTA), EC 2.6.1.29, 2.6.1.82
   2-Oxoglutarate + Putrescine => 4-Aminobutanal + L-Glutamate  (cytosol)
   Genes: ygjG

14. Aminobutyraldehyde dehydrogenase (ABUTD), EC 1.2.1.19, 1.2.1.3, 1.2.1.-
   4-Aminobutanal + H2O + NAD+ => 4-Aminobutanoate + 2 H+ + NADH  (cytosol)
   Genes: ydcW

15. 4-aminobutyrate transaminase (ABTA), EC 2.6.1.19
   4-Aminobutanoate + 2-Oxoglutarate => L-Glutamate + Succinic semialdehyde  (cytosol)
   Genes: gabT or puuE

16. N-acetylglutamate synthase (ACGS), EC 2.3.1.1
   Acetyl-CoA + L-Glutamate => N-Acetyl-L-glutamate + CoA + H+  (cytosol)
   Genes: argA

17. Acetylglutamate kinase (ACGK), EC 2.7.2.8
   N-Acetyl-L-glutamate + ATP C10H12N5O13P3 => N-Acetyl-L-glutamyl 5-phosphate + ADP C10H12N5O10P2  (cytosol)
   Genes: argB

18. N-acetyl-g-glutamyl-phosphate reductase (AGPR), EC 1.2.1.38
   N-Acetyl-L-glutamate 5-semialdehyde + NADP+ + Phosphate <=> N-Acetyl-L-glutamyl 5-phosphate + H+ + NADPH  (cytosol)
   Genes: argC

19. Acetylornithine transaminase (ACOTA), EC 2.6.1.11
   N2-Acetyl-L-ornithine + 2-Oxoglutarate <=> N-Acetyl-L-glutamate 5-semialdehyde + L-Glutamate  (cytosol)
   Genes: astC or argD

20. N-acetylornithine deacetylase (NACODA)
   N-Acetyl-L-glutamate 5-semialdehyde + H2O => Acetate + L-Glutamate 5-semialdehyde  (cytosol)
   Genes: argE

21. L-glutamate 5-semialdehyde dehydratase (spontaneous) (G5SADs)
   L-Glutamate 5-semialdehyde => 1-Pyrroline-5-carboxylate + H2O + H+  (cytosol)
   Genes: none (spontaneous)

22. 1-pyrroline-5-carboxylate dehydrogenase (P5CD), EC 1.5.1.12, 1.2.1.88
   1-Pyrroline-5-carboxylate + 2 H2O + NAD+ => L-Glutamate + H+ + NADH  (cytosol)
   Genes: putA

23. Glutamate 5-kinase (GLU5K), EC 2.7.2.11
   ATP C10H12N5O13P3 + L-Glutamate => ADP C10H12N5O10P2 + L-Glutamate 5-phosphate  (cytosol)
   Genes: proB

24. Glutamate-5-semialdehyde dehydrogenase (G5SD), EC 1.2.1.41
   L-Glutamate 5-phosphate + H+ + NADPH => L-Glutamate 5-semialdehyde + NADP+ + Phosphate  (cytosol)
   Genes: proA

25. 2-keto-4-methylthiobutyrate transamination (UNK3), EC 2.6.1.57, 2.6.1.5
   2-keto-4-methylthiobutyrate + L-Glutamate => 2-Oxoglutarate + L-Methionine  (cytosol)
   Genes: tyrB

26. Succinylornithine transaminase (SOTA), EC 2.6.1.81
   2-Oxoglutarate + N2-Succinyl-L-ornithine => L-Glutamate + N2-Succinyl-L-glutamate 5-semialdehyde  (cytosol)
   Genes: astC

27. Succinylglutamic semialdehyde dehydrogenase (SGSAD), EC 1.2.1.71
   H2O + NAD+ + N2-Succinyl-L-glutamate 5-semialdehyde => 2 H+ + NADH + N2-Succinyl-L-glutamate  (cytosol)
   Genes: astD

28. Succinylglutamate desuccinylase (SGDS), EC 3.5.1.96
   H2O + N2-Succinyl-L-glutamate => L-Glutamate + Succinate  (cytosol)
   Genes: astE

29. Pyrroline-5-carboxylate reductase (P5CR), EC 1.5.1.2
   1-Pyrroline-5-carboxylate + 2 H+ + NADPH => NADP+ + L-Proline  (cytosol)
   Genes: proC

30. Proline dehydrogenase (PROD2), EC 1.5.-.-, 1.5.99.8
   FAD + L-Proline => 1-Pyrroline-5-carboxylate + FADH2 + H+  (cytosol)
   Genes: putA

31. Succinate-semialdehyde dehydrogenase (NADP) (SSALy), EC 1.2.1.79, 1.2.1.16
   H2O + NADP+ + Succinic semialdehyde => 2 H+ + NADPH + Succinate  (cytosol)
   Genes: gabD or yneI

32. Gamma-hydroxybutyrate dehydrogenase (NADH) (GHBDHx), EC 1.1.1.61
   H+ + NADH + Succinic semialdehyde <=> Gamma-hydroxybutyrate + NAD+  (cytosol)
   Genes: yihU

33. Succinate-semialdehyde dehydrogenase (NAD) (SSALx), EC 1.2.1.16, 1.2.1.24
   H2O + NAD+ + Succinic semialdehyde => 2 H+ + NADH + Succinate  (cytosol)
   Genes: yneI

34. Arginine succinyltransferase (AST), EC 2.3.1.109
   L-Arginine + Succinyl-CoA => CoA + H+ + N2-Succinyl-L-arginine  (cytosol)
   Genes: astA

35. Succinylarginine dihydrolase (SADH), EC 3.5.3.23
   2 H2O + 2 H+ + N2-Succinyl-L-arginine => CO2 + 2 Ammonium + N2-Succinyl-L-ornithine  (cytosol)
   Genes: astB

36. Adenosylmethionine decarboxylase (ADMDC), EC 4.1.1.50
   S-Adenosyl-L-methionine + H+ => S-Adenosylmethioninamine + CO2  (cytosol)
   Genes: speD

37. Aminopropylcadaverine synthase (APCS), EC 2.5.1.16
   1,5-Diaminopentane + S-Adenosylmethioninamine => 5-Methylthioadenosine + H+ + N-3-aminopropyl-1,5-diaminopentane  (cytosol)
   Genes: speE

38. Acetylornithine deacetylase (ACODA), EC 3.5.1.16, 3.5.1.14
   N2-Acetyl-L-ornithine + H2O => Acetate + Ornithine  (cytosol)
   Genes: argE

39. Ornithine Decarboxylase (ORNDC), EC 4.1.1.17
   H+ + Ornithine => CO2 + Putrescine  (cytosol)
   Genes: speC

40. Aminopeptidase (pro-gly) (AMPTASEPG)
   H2O + L-Prolinylglycine => Glycine + L-Proline  (cytosol)
   Genes: pepA or pepD or pepB or pepN

41. Arginine decarboxylase (ARGDCpp), EC 4.1.1.19
   L-Arginine + H+ => Agmatine + CO2  (periplasm)
   Genes: speA

Genes: argB, argA, astC, argD, speB, argC, adiA, argH, argI, speC, putA, proC, carA, carB, pfs, speE, gabD, yneI, speG, proA, proB, tyrB, gabT, puuE, speD, argE, pepA, pepD, pepB, pepN, speA, argG, astA, ydcW, yihU, gss, ygjG, astB, astE, astD